Organism: Borrelia hermsii (strain HS1 / DAH)

Sub-pathway: D-fructose 6-phosphate from N-acetylneuraminate
Step 5 of 5: Glucosamine-6-phosphate deaminase, gene nagB (BH0152), UniProt B2RZL5, EC 3.5.99.6
  alpha-D-glucosamine 6-phosphate + H2O = beta-D-fructose 6-phosphate + NH4(+) [RHEA:12172]
  Regulation: Allosterically activated by N-acetylglucosamine 6-phosphate (GlcNAc6P).
  Evidence for the pathway: by sequence model

Pathway: N-acetylneuraminate degradation (amino-sugar metabolism) in Borrelia hermsii (strain HS1 / DAH).
